Pathway: malonyl-CoA biosynthesis
Organism: Bacillus thuringiensis (strain Al Hakam)

Class: Lipid metabolism

Sub-pathway: malonyl-CoA from acetyl-CoA
Step 1 of 1: Acetyl-coenzyme A carboxylase carboxyl transferase subunit alpha, gene accA (BALH_4183), UniProt A0RJJ7, EC 2.1.3.15
  N(6)-carboxybiotinyl-L-lysyl-[protein] + acetyl-CoA = N(6)-biotinyl-L-lysyl-[protein] + malonyl-CoA [RHEA:54728]
  Location: Cytoplasm
  Function: Component of the acetyl coenzyme A carboxylase (ACC) complex. First, biotin carboxylase catalyzes the carboxylation of biotin on its carrier protein (BCCP) and then the CO(2) group is transferred by the carboxyltransferase to acetyl-CoA to form malonyl-CoA.
  Evidence for the pathway: by sequence model
Step 1 of 1: Acetyl-coenzyme A carboxylase carboxyl transferase subunit beta, gene accD (BALH_4184), UniProt A0RJJ8, EC 2.1.3.15
  N(6)-carboxybiotinyl-L-lysyl-[protein] + acetyl-CoA = N(6)-biotinyl-L-lysyl-[protein] + malonyl-CoA [RHEA:54728]
  Cofactors: Zn(2+)
  Location: Cytoplasm
  Evidence for the pathway: by sequence model
